Organism: Homo sapiens

Regulation collected from pathway and interaction resources:
1. AKT1 (RAC-alpha serine/threonine-protein kinase) induces transcription of [this gene product] [TransmiR; PMID 19699171]
2. CEBPB (CCAAT/enhancer-binding protein beta) induces transcription of [this gene product] [TransmiR; PMID 24789793]
3. EGR1 (Early growth response protein 1) induces transcription of [this gene product] [TransmiR; PMID 25535255]
4. EPAS1 (Endothelial PAS domain-containing protein 1) induces transcription of [this gene product] [TransmiR; PMID 17194750]
5. ETS1 (Protein C-ets-1) represses transcription of [this gene product] [TransmiR; PMID 24080728]
6. HIF1A (Hypoxia-inducible factor 1-alpha) induces transcription of [this gene product] [TransmiR; PMID 17194750]
7. NFE2L2 (Nuclear factor erythroid 2-related factor 2) regulates transcription of [this gene product] [TransmiR; PMID 22581777]
8. RUNX1 (Runt-related transcription factor 1) represses transcription of [this gene product] [TransmiR; PMID 19826043]

Target: hsa-miR-181c
Identifier: MIMAT0000258